UDP(3-) (Homo sapiens): relations recorded in Recon X
Pathway Commons derived these pairs by rule from the database's reactions. Any PMIDs belong to those reactions, and may not test the pair.

UDP(3-) is produced from 1-phosphatidyl-1D-myo-inositol(1-) [PMID 7680492, 8193350, 8407896, 8806613, 8900170, 9325057 and 8 more]; 17beta-estradiol [PMID 9295054, 15117964]; 17beta-hydroxy-5alpha-androstan-3-one [PMID 11300766]; 2'-deoxycytidine [PMID 9342341, 10387103, 12535661]; 2'-deoxycytosine 5'-monophosphate(2-) [PMID 40615, 10462544, 11912132]; 3,3',5-triiodo-L-thyronine [PMID 7263841, 8405382]; 3,3'-diiodo-L-thyronine [PMID 7263841]; 3,5-Diiodothyronine [PMID 3988241, 7263841, 8333863]; 3alpha-hydroxy-5beta-androstan-17-one [PMID 9295054, 15117964]; 9-cis-retinoate [PMID 8295481]; CTP(4-) [PMID 1851158, 8995405, 9364474, 9488696, 9556635, 10462544 and 14 more]; D-fructose 6-phosphate(2-) [PMID 4276999, 11945275]; D-glucopyranose [PMID 11419947]; D-glucosyl-N-acylsphingosine [PMID 11172001]; L-thyroxine [PMID 7263841, 8405382]; N(4)-\{N-acetyl-beta-D-glucosaminyl-(1->2)-alpha-D-mannosyl-(1->3)-[N-acetyl-beta-D-glucosaminyl-(1->2)-alpha-D-mannosyl-(1->6)]-beta-D-mannosyl-(1->4)-N-acetyl-beta-D-glucosaminyl-(1->4)-[alpha-L-fucosyl-(1->6)]-N-acetyl-beta-D-glucosaminyl\}-L-asparagine [PMID 9597550]; N-acetyl-D-glucosaminyldiphosphodolichol [PMID 16100110]; N-acetyl-beta-D-galactosaminyl-(1->3)-alpha-D-galactosyl-(1->4)-beta-D-galactosyl-(1->4)-beta-D-glucosylceramide [PMID 10506200]; N-acetyl-beta-D-glucosaminyl-(1->3)-N-acetyl-D-galactosaminyl group [PMID 9915862]; N-acetyl-beta-D-glucosaminyl-(1->3)-beta-D-galactosyl-(1->4)-beta-D-glucosylceramide(d18:1(4E)) [PMID 10072769]; N-acetyl-beta-D-glucosaminyl-1,6-(N-acetyl-beta-D-glucosaminyl-1,3)-N-acetyl-D-galactosaminyl group [PMID 1903938, 3094506, 3144273, 9405390, 9435216, 10747980 and 1 more]; N-acetylneuraminyl-(2->8)-N-acetylneuraminyl-(2->8)-N-acetylneuraminyl-(2->3)-beta-D-galactosyl-(1->4)-beta-D-glucosyl-(1<->1')-N-acylsphingosine [PMID 1601877]; N-acyl-beta-D-galactosylsphingosine [PMID 7930586]; N-acylsphingosine [PMID 423891, 8643456, 9125199, 14662772, 15799713, 23290777]; N-hydroxy-MeIQx [PMID 10537291].
UDP(3-) is produced from Tn antigen [PMID 9915862, 11677243, 11821425]; UDP-D-galactose(2-) [PMID 423891, 1073568, 1903938, 2121736, 3094506, 3144273 and 18 more]; UDP-D-glucose(2-) [PMID 8280060, 8602861, 8643456, 9346895, 9691087, 9857012 and 8 more]; UDP-N-acetyl-D-galactosamine(2-) [PMID 1601877, 2121736, 2333095, 7890749, 8631849, 8702839 and 32 more]; UDP-N-acetyl-alpha-D-glucosamine(2-) [PMID 1329093, 1702225, 1827260, 3740419, 4337336, 5063602 and 87 more]; UDP-alpha-D-glucuronate(3-) [PMID 1339448, 1352209, 1503811, 2229315, 2249376, 2627761 and 65 more]; UDP-alpha-D-xylose(2-) [PMID 8496172, 11087729, 11099377, 12512856, 15294915, 15461586 and 4 more]; UTP(4-) [PMID 1851158, 4276999, 8995405, 9099850, 9342341, 9364474 and 22 more]; all-trans-retinoate [PMID 9295054, 15117964]; alpha-D-Gal-(1->3)-beta-D-Gal-(1->4)-beta-D-GlcNAc-(1->3)-beta-D-Gal-(1->4)-beta-D-Glc-(1<->1')-Cer [PMID 10072769]; alpha-D-GalNAc-(1->3)-[alpha-L-Fuc-(1->2)]-beta-D-Gal-(1->4)-beta-D-GlcNAc-(1->3)-beta-D-Gal-(1->4)-beta-D-GlcNAc-(1->3)-beta-D-Gal-(1->4)-beta-D-Glc-(1->1')-Cer [PMID 10072769]; alpha-Fuc-(1->2)-[alpha-Fuc-(1->2)-beta-Gal-(1->3)-alpha-GalNAc-(1->3)]-beta-Gal-(1->4)-beta-GlcNAc-(1->3)-beta-Gal-(1->4)-beta-Glc-(1<->1')-Cer [PMID 2121736, 11421346, 12198488]; alpha-L-Fuc-(1->2)-beta-D-Gal-(1->4)-beta-D-GlcNAc-(1->3)-[alpha-L-Fuc-(1->2)-beta-D-Gal-(1->4)-beta-D-GlcNAc-(1->6)]-beta-D-Gal-(1->4)-beta-D-GlcNAc-(1->3)-beta-D-Gal-(1->4)-beta-D-Glc-(1<->1')-Cer [PMID 2121736, 11421346, 12198488]; alpha-L-Fuc-(1->2)-beta-D-Gal-(1->4)-beta-D-GlcNAc-(1->3)-beta-D-Gal-(1->4)-beta-D-Glc-(1->1')-Cer [PMID 2121736, 11421346, 12198488]; alpha-L-Fuc-(1->2)-beta-D-Gal-(1->4)-beta-D-GlcNAc-(1->3)-beta-D-Gal-(1->4)-beta-D-GlcNAc-(1->3)-beta-D-Gal-(1->4)-beta-D-Glc-(1->1')-Cer [PMID 2121736, 11421346, 12198488]; alpha-N-acetylneuraminosyl-(2->3)-beta-D-galactosyl-(1->4)-beta-D-glucosyl-(1<->1')-N-acylsphingosine(1-) [PMID 1601877, 7890749, 11018043, 23746551, 29802621]; alpha-Neu5NAc-(2->8)-alpha-Neu5NAc-(2->3)-beta-D-Gal-(1->4)-beta-D-Glc-(1<->1')-Cer [PMID 1601877, 7890749, 11018043, 23746551, 29802621]; androsterone [PMID 9295054, 11300766, 14643063, 15117964]; beta-D-GalNAc-(1->4)-[alpha-Neu5Ac-(2->3)]-beta-D-Gal-(1->4)-beta-D-Glc-(1<->1')-Cer(1-); beta-D-GalNAc-(1->4)-[alpha-Neu5Ac-(2->8)-alpha-Neu5Ac-(2->3)]-beta-D-Gal-(1->4)-beta-D-Glc-(1<->1')-Cer; beta-D-Galp-(1->3)-beta-D-GalpNAc-(1->3)-alpha-D-Galp-(1->4)-beta-D-Galp-(1->4)-beta-D-Glcp-(1<->1')-Cer; beta-D-galactosyl-(1->3)-N-acetyl-D-galactosaminyl group [PMID 9915862, 10430883, 10753916]; beta-D-galactosyl-(1->4)-N-acetyl-beta-D-glucosaminyl-(1->3)-beta-D-galactosyl-(1->4)-beta-D-glucosylceramide [PMID 12855703]; beta-D-galactosyl-1,3-(N-acetyl-beta-D-glucosaminyl-1,6)-N-acetyl-D-galactosaminyl group [PMID 10430883]; beta-GalNAc-(1->4)-[alpha-Neu5Ac-(2->8)-alpha-Neu5Ac-(2->8)-alpha-Neu5Ac-(2->3)]-beta-Gal-(1->4)-beta-Glc-(1->1')-Cer.
UDP(3-) is produced from bilirubin(2-) [PMID 7945246, 9295054, 15117964]; chondroitin sulfate E (GalNAc4,6diS-GlcA), precursor 3 [PMID 11514575, 11788602, 12163485, 12446672, 12512856, 12716890 and 2 more]; cytidine 5'-monophosphate(2-) [PMID 40615, 10462544, 11912132]; dATP(4-) [PMID 1851158, 9488696, 10462544, 10799505, 11277919, 11912132 and 3 more]; dCTP [PMID 10462544, 11912132]; dGTP [PMID 10462544, 11912132]; dolichyl phosphate(2-) [PMID 8280060, 10359825]; estriol [PMID 8333863, 9295054, 11300766, 15117964]; estrone [PMID 9295054, 15117964]; ganciclovir; isotretinoin [PMID 1503811, 10702251, 14704335]; mono(glucosyluronic acid)bilirubin(2-) [PMID 6806320]; poly(N-acetyllactosamine) [PMID 8449405, 12855703, 15161861]; sedoheptulose 7-phosphate(2-) [PMID 11945275]; testosterone [PMID 9295054, 11300766, 15117964]; uridine 5'-monophosphate(2-) [PMID 40615, 10462544, 11912132, 17999954].
UDP(3-) is used to produce 2'-deoxycytidine [PMID 9342341, 10387103, 12535661]; 2'-deoxycytosine 5'-monophosphate(2-) [PMID 40615, 10462544, 11912132]; ATP(4-) [PMID 40615, 10462544, 11912132, 17999954]; CTP(4-) [PMID 1851158, 9488696, 10462544, 10799505, 11277919, 11912132 and 3 more]; N-acetyl-beta-D-galactosaminyl-(1->3)-alpha-D-galactosyl-(1->4)-beta-D-galactosyl-(1->4)-beta-D-glucosylceramide [PMID 2174888, 2551294]; UDP-N-acetyl-D-galactosamine(2-) [PMID 2174888, 2551294]; UDP-alpha-D-glucuronate(3-) [PMID 7945246]; UTP(4-) [PMID 1009117, 1851158, 7154942, 9099850, 9342341, 9488696 and 10 more]; bilirubin(2-) [PMID 7945246]; cytidine 5'-monophosphate(2-) [PMID 40615, 9556635, 10400613, 10462544, 10681547, 10948193 and 8 more]; dATP(4-) [PMID 1851158, 9488696, 10462544, 10799505, 11277919, 11912132 and 3 more]; dCTP [PMID 10462544, 11912132]; dGTP [PMID 10462544, 11912132]; dUDP(3-) [PMID 14729598]; pyruvate [PMID 1009117, 7154942]; sedoheptulose 7-phosphate(2-) [PMID 11945275]; thioredoxin disulfide [PMID 14729598]; uridine 5'-monophosphate(2-) [PMID 40615, 9556635, 10369669, 10393803, 10400613, 10462544 and 13 more].
UDP(3-) reacts with 2'-deoxycytosine 5'-monophosphate(2-) [PMID 9342341, 10387103, 12535661]; ADP [PMID 10462544, 11912132, 17999954]; CDP(3-) [PMID 10462544, 11912132]; Tn antigen [PMID 2174888, 2551294]; dADP(3-) [PMID 10462544, 11912132]; dCDP(3-) [PMID 10462544, 11912132]; dGDP(3-) [PMID 10462544, 11912132]; mono(glucosyluronic acid)bilirubin(2-) [PMID 7945246]; phosphoenolpyruvate [PMID 1009117, 7154942]; sedoheptulose 1,7-bisphosphate(4-) [PMID 11945275]; thioredoxin dithiol [PMID 14729598].